Pathway figure: Engineering the Biocatalytic Selectivity of Iridoid Production in Saccharomyces cerevisiae
Paper: Engineering the Biocatalytic Selectivity of Iridoid Production in Saccharomyces cerevisiae. John M. Billingsley, et al. Metab Eng. ;44:117-125. PMC5705256, F1

Caption: The pathway intermediate 8-hydroxygeraniol 1 may be produced via chemical synthesis or de novo via isoprenoid biosynthesis. De novo production proceeds via the monoterpene precursor geranyl pyrophosphate, which may be hydrolyzed and ω-hydroxylated by GES and G8H respectively. The resulting diol 1 is converted by GOR to the dialdehyde 8-oxogeranial 2, which undergoes reductive cyclization by ISY. The iridoid 3 scaffold is then subject to a number of oxidations, methylation, glucosylation, and condensation with tryptamine to generate the universal monoterpene indole alkaloid (MIA) precursor strictosidine. Several MIAs with important biological activities are shown.
